A biochemical reaction

[Equation]
trans,trans-Farnesyl diphosphate <=> 5-epi-alpha-Selinene + Diphosphate

[Compounds]
* Diphosphate (C00013, H4P2O7)
* trans,trans-Farnesyl diphosphate (C00448, C15H28O7P2)
* 5-epi-alpha-Selinene (C20163, C15H24)

[Substrate-product pairs]
* trans,trans-Farnesyl diphosphate / 5-epi-alpha-Selinene (RC02696)

[Pathways]
* Sesquiterpenoid and triterpenoid biosynthesis (map00909)

This reaction is (2E,6E)-farnesyl-diphosphate diphosphate-lyase (cyclizing, 5-epi-alpha-selinene-forming).
KEGG reaction R09890

[Enzymes]
* 5-epi-alpha-selinene synthase (EC 4.2.3.90)

[Orthologs]
* 5-epi-alpha-selinene synthase (np1, K18109)

[Cross-references]
* RHEA: 31822
